Darc: innate immunity interactions
Curated in InnateDB. Organism: Mus musculus.

CCL17 interacts with Darc (physical association). competition binding, endothelial cell line, PMID 13679391
CCL2 interacts with Darc (physical association). competition binding, endothelial cell line, PMID 13679391
CCL7 interacts with Darc (physical association). competition binding, endothelial cell line, PMID 13679391
CCL8 interacts with Darc (physical association). competition binding, endothelial cell line, PMID 13679391
CXCL1 interacts with Darc (physical association). competition binding, endothelial cell line, PMID 13679391
CXCL5 interacts with Darc (physical association). competition binding, endothelial cell line, PMID 13679391
Ccl2 interacts with Darc (physical association). competition binding, PMID 17416748
Ccl5 interacts with Darc (physical association). competition binding, bone marrow, PMID 17416748
Darc interacts with CCL5 (physical association). competition binding, endothelial cell line, PMID 13679391
IL8 interacts with Darc (physical association). competition binding, bone marrow, PMID 17416748